PTPRO knockdown protects against inflammation in hemorrhage shock-induced lung injury involving the NFKB signaling pathway
PTPRO knockdown protects against inflammation in hemorrhage shock-induced lung injury involving the NF-κB signaling pathway. Zhirong Huan, et al. Respir Res. 2022;23:195. PMC9335982, F5

Diagram of the potential regulatory mechanism of PTPRO in HS-induced lung inflammation. PTPRO is up-regulated in the lungs after HS, which may contribute to NF-κB P65 phosphorylation and the translocation of NF-κB from the cytoplasm into the nucleus. Activated NF-κB in the nucleus likely initiates the transcription of proinflammatory genes including cytokine and chemokine, thus inducing lung inflammation following HS. PTPRO knockdown alleviates the HS-induced inflammation in the lungs by reducing the NF-κB pathway activation

Text mining of the figure suggests these Homo sapiens genes: PTPRO, PTPRU, CD40, ARHGEF7, ASCC1, H3P40, RELA, SYT1, GORASP1, WNK1, IL6, TNF, CXCL2, WDR26, CXCL10, CXCL11, CXCL12, CXCL13, CXCL14, CXCL9, PF4, CXCL1, CXCL3, CXCL5, CXCL6, CXCL8, PPBP, CCL2
